Pathway figure: Intracellular TLR signaling and trafficking in pDCs
Paper: Toll-Like Receptor Signaling Pathways. Takumi Kawasaki, et al. Front Immunol. 2014;5:461. PMC4174766, F2
Automatic matches of the figure's words to Homo sapiens gene names (unchecked): TLR7, TLR9, MYD88, IRAK4, UNC93B1, IRAK1, TRAF6, IRF7, TRAF3, DOCK2
Automatic matches of the figure's words to Mus musculus gene names (unchecked): Tlr7, Tlr9, Myd88, Irak4, Unc93b1, Irak1, Traf6, Irf7, Traf3, Dock2

Caption: Intracellular TLR signaling and trafficking in pDCs. Activation of TLR7 or TLR9 in pDCs recruits MyD88 following IRAK4 recruitment. The MyD88 complex also contains TRAF3, TRAF6, IRAK4, IRAK1, IKKα, OPNi, and Dock2. MyD88 directly or indirectly recruits IRF7 to be phosphorylated by IKKα and/or IRAK1. Localization of TLR7 and 9 is controlled by UNC93B1, PRAT4A, and AP3, which traffic TLRs from the ER to the endosome or the lysosome-related organelle (LRO). In the endosome, TLRs are converted to their mature forms by cathepsins, which cleave LRRs in the ectodomain. pDCs utilize a distinct signaling pathway from that in cDCs or macrophages to induce the synthesis of large amount of type I IFNs. gp96, a member of the ER-resident heat-shock protein 90 family, functions as a general chaperone for most TLRs.
